Curated chemical-gene interactions, Comparative Toxicogenomics Database
Organism: organism not stated

Interactions in context:
- the compound binds to and results in decreased activity of CHRM3 protein (PMID 10353596)

Compound: N-(2-chloroethyl)-4-piperidinyl diphenylacetate (MeSH C074183)
